Pentose phosphate pathway in Lactiplantibacillus plantarum (strain ATCC BAA-793 / NCIMB 8826 / WCFS1) (Lactobacillus plantarum)

Class: Carbohydrate degradation

Sub-pathway: D-ribose 5-phosphate from D-ribulose 5-phosphate (non-oxidative stage)
Step 1 of 1: Ribose-5-phosphate isomerase A, gene rpiA (lp_0602), UniProt Q88YY5, EC 5.3.1.6
  aldehydo-D-ribose 5-phosphate = D-ribulose 5-phosphate [RHEA:14657]
  Evidence for the pathway: by sequence model

Sub-pathway: D-glyceraldehyde 3-phosphate and beta-D-fructose 6-phosphate from D-ribose 5-phosphate and D-xylulose 5-phosphate (non-oxidative stage)
Step 2 of 3: Transaldolase, gene tal (lp_3539), UniProt Q88S98, EC 2.2.1.2
  D-sedoheptulose 7-phosphate + D-glyceraldehyde 3-phosphate = D-erythrose 4-phosphate + beta-D-fructose 6-phosphate [RHEA:17053]
  Location: Cytoplasm
  Evidence for the pathway: by sequence model
